Protein: BAD (BCL2 associated agonist of cell death)
Species: Homo sapiens
Database: PhosphoSitePlus regulatory sites
Protein type: Apoptosis
UniProt: Q92934

Modified sites with a known effect (9):
- S74 phosphorylation: VEIRSRHsSYPAGTE | domain Bcl-2_BAD | function: molecular association, regulation; phosphorylation | protein binding: Bcl-2 (disrupted) | note: mutation of this site to Ala reduces S75 phosphorylation | PMID 22096607
- S75 phosphorylation: EIRSRHSsYPAGTED | domain Bcl-2_BAD | function: activity, induced; molecular association, regulation; activity, inhibited | process: carcinogenesis, induced; apoptosis, altered; apoptosis, induced; transcription, altered; apoptosis, inhibited; cell adhesion, altered; transcription, inhibited; cell growth, altered | protein binding: 14-3-3 beta (induced); Bcl-2 (disrupted); Bcl-xL (disrupted) | PMID 10558990; 10611223; 10976111; 11085518; 12897059; 12970779; 14678993; 15121878; 15226424; 15972258; 17670745; 18246127; 18794113; 19154409; 20566643; 21187157; 21419810; 22096607; 25681438; 26366732; 33755959; 34138895
- R94 dimethylation: GEEPSPFrGRSRSAP | domain Bcl-2_BAD | function: molecular association, regulation; phosphorylation | protein binding: 14-3-3 beta (disrupted) | note: methylation of BAD inhibits S99 phosphorylation by Akt, and binding to 14-3-3-beta | PMID 21444773
- R96 dimethylation: EPSPFRGrSRSAPPN | domain Bcl-2_BAD | function: molecular association, regulation; phosphorylation | protein binding: 14-3-3 beta (disrupted) | note: methylation of BAD inhibits S99 phosphorylation by Akt, and binding to 14-3-3-beta | PMID 21444773
- S99 phosphorylation: PFRGRSRsAPPNLWA | domain Bcl-2_BAD | function: activity, induced; molecular association, regulation; phosphorylation | process: cell cycle regulation; carcinogenesis, induced; apoptosis, altered; cell motility, induced; apoptosis, inhibited; transcription, inhibited; cell growth, altered | protein binding: 14-3-3 beta (induced); 14-3-3 zeta (induced); Bcl-2 (disrupted); Bcl-xL (disrupted); 14-3-3 beta (disrupted) | PMID 10611223; 10926925; 11085518; 12897059; 12970779; 15121878; 17670745; 18794113; 19667065; 20566643; 21419810; 21444773; 21849418; 22096607; 32934772; 34418433; 35725817; 37363966; 38200104
- S118 phosphorylation: GRELRRMsDEFVDSF | domain Bcl-2_BAD | function: molecular association, regulation | process: apoptosis, altered; apoptosis, inhibited | protein binding: 14-3-3 beta (induced); Bcl-xL (disrupted) | PMID 18794113; 21419810; 21849418
- S124 phosphorylation: MSDEFVDsFKKGLPR | domain Bcl-2_BAD | process: apoptosis, inhibited | PMID 21317286
- S134 phosphorylation: KGLPRPKsAGTATQM | domain Bcl-2_BAD | process: carcinogenesis, induced; cell growth, induced; apoptosis, inhibited | PMID 17936702; 21317286
- T137 phosphorylation: PRPKSAGtATQMRQS | domain Bcl-2_BAD | function: activity, induced | PMID 10827191
